Curated chemical-gene interactions, Comparative Toxicogenomics Database
Organism: organism not stated

Interactions in context:
- [CBR1 protein results in increased reduction of Doxorubicin] which results in increased abundance of the compound (PMID 24064738)

Compound: adriamycinol (MeSH C010013)
